5-amino-2,4-dihydroxy-alpha-methylphenylethylamine
Rattus norvegicus, Comparative Toxicogenomics Database, MeSH C072819

5-amino-2,4-dihydroxy-alpha-methylphenylethylamine results in decreased expression of protein:
- Fos (PMID 12473086)
